Left side:
- an N-acylsphing-4-enine 1-phosphate [N-acylsphingosine 1-phosphate(2−)] (inside): CHEBI:57674; formula C19H35NO6PR, charge -2; SMILES *C(=O)N[C@@H](COP(=O)([O-])[O-])[C@H](O)/C=C/CCCCCCCCCCCCC
Right side:
- an N-acylsphing-4-enine 1-phosphate [N-acylsphingosine 1-phosphate(2−)] (outside): CHEBI:57674; formula C19H35NO6PR, charge -2; SMILES *C(=O)N[C@@H](COP(=O)([O-])[O-])[C@H](O)/C=C/CCCCCCCCCCCCC
Reaction SMILES (left to right): *C(=O)N[C@@H](COP(=O)([O-])[O-])[C@H](O)/C=C/CCCCCCCCCCCCC>>*C(=O)N[C@@H](COP(=O)([O-])[O-])[C@H](O)/C=C/CCCCCCCCCCCCC
Status: approved, transport across a membrane, chemically balanced.

Literature: PMID:23863933

These participants make up RHEA:38955: an N-acylsphing-4-enine 1-phosphate(in) = an N-acylsphing-4-enine 1-phosphate(out)
Cross-references: Reactome R-HSA-5339535.4
Specific form of: an N-acylsphingoid base 1-phosphate(in) = an N-acylsphingoid base 1-phosphate(out) (RHEA:50372)
General form of 5 reaction(s):
- N-(hexadecanoyl)-sphing-4-enine-1-phosphate(in) = N-(hexadecanoyl)-sphing-4-enine-1-phosphate(out) (RHEA:45680)
- N-dodecanoyl-sphing-4-enine-1-phosphate(in) = N-dodecanoyl-sphing-4-enine-1-phosphate(out) (RHEA:45684)
- N-(9Z-octadecenoyl)-sphing-4-enine-1-phosphate(in) = N-(9Z-octadecenoyl)-sphing-4-enine-1-phosphate(out) (RHEA:45688)
- N-(octanoyl)-sphing-4-enine-1-phosphate(in) = N-(octanoyl)-sphing-4-enine-1-phosphate(out) (RHEA:45692)
- N-(acetyl)-sphing-4-enine-1-phosphate(in) = N-(acetyl)-sphing-4-enine-1-phosphate(out) (RHEA:45696)
